Organism: Schizosaccharomyces pombe
Source: Gene Ontology annotations (PomBase)

Activated targets (1):
- mei3 (SPBC119.04), meiosis inducing protein Mei3;protein Mei3: target of DNA-binding transcription activator activity, RNA polymerase II-specific, experiment, during or as part of cell cycle switching, mitotic to meiotic cell cycle, PMID 30089908

Regulon: mat1-Mi regulon
Regulator gene: SPBC23G7.17c, M-specific transcription factor Mi
